Pathway: protein glycosylation
Organism: Oryzias latipes (Japanese rice fish) (Japanese killifish)

Class: Protein modification

Member: GDP-fucose protein O-fucosyltransferase 4, gene pofut4, UniProt Q5F2N2, EC 2.4.1.221
  L-threonyl-[protein] + GDP-beta-L-fucose => 3-O-(alpha-L-fucosyl)-L-threonyl-[protein] + GDP + H(+) [RHEA:70491]
  L-seryl-[protein] + GDP-beta-L-fucose => 3-O-(alpha-L-fucosyl)-L-seryl-[protein] + GDP + H(+) [RHEA:63644]
  Location: Endoplasmic reticulum membrane; Single-pass type II membrane protein
  Evidence for the pathway: by similarity
